Organism: Homo sapiens
Source: Phospho.ELM

Substrates and sites (10):
- BACE1 (beta-secretase 1): S498 QQHDDFADDISLLK; PMID 11860271
- FOXO1 (forkhead box O1): S322 TFRPRTSSNASTISGRLSPIM; S325 PRTSSNASTISGRLSPIMTEQ; PMID 11980723
- HNRNPC (heterogeneous nuclear ribonucleoprotein C): S253 KKDETNVKMESEGGADDSAEE; S260 KMESEGGADDSAEEGDLLDDD; S299 EAEEGEDDRDSANGEDDS; PMID 15687492
- KCNIP3 (potassium voltage-gated channel interacting protein 3): S63 SSTAPQGSDSSDSELELSTVR; PMID 12837631
- LGALS3 (galectin 3): S6 MADNFSLHDALSGSGN; S12 ADNFSLHDALSGSGNPNPQGW; PMID 8253806, 15121858
- PRKN (parkin RBR E3 ubiquitin protein ligase): S101 AAGGCEREPQSLTRVDLSSSV; S378 CKEAYHEGECSAVFEASGTTT; PMID 15557340
- SLC4A1 (solute carrier family 4 member 1 (Diego blood group)): T42 EEPAAHDTEATATDYHTTSHP; S303 VFRIDAYMAQSRGELLHSLEG; PMID 9108423
- SNCA (synuclein alpha): S129 DPDNEAYEMPSEEGYQDYEPE; PMID 10617630
- YWHAQ (tyrosine 3-monooxygenase/tryptophan 5-monooxygenase activation protein theta): S232 RDNLTLWTSDSAGEECDAAEG; PMID 16045749, 9360956
- YWHAZ (tyrosine 3-monooxygenase/tryptophan 5-monooxygenase activation protein zeta): T232 RDNLTLWTSDTQGDEAEAGEG; PMID 16045749, 9360956

Kinase or kinase group: CK1 alpha
